Organism: Saccharomyces cerevisiae S288C

Subunits
ditrans,polycis-polyprenyl diphosphate synthase RER2 (RER2, UniProt P35196), EC 2.5.1.87. With NUS1, forms the dehydrodolichyl diphosphate syntase (DDS) complex, an essential component of the dolichol monophosphate (Dol-P) biosynthetic machinery. Adds multiple copies of isopentenyl pyrophosphate (IPP) to farnesyl pyrophosphate (FPP) to produce dehydrodolichyl diphosphate (Dedol-PP), a precusrosor of dolichol which is utilized as a sugar carrier in protein glycosylation in the endoplasmic reticulum (ER).
dehydrodolichyl diphosphate syntase complex subunit NUS1  (NUS1, UniProt Q12063), EC 2.5.1.87. With SRT1 or RER2, forms the dehydrodolichyl diphosphate syntase (DDS) complex, an essential component of the dolichol monophosphate (Dol-P) biosynthetic machinery. Adds multiple copies of isopentenyl pyrophosphate (IPP) to farnesyl pyrophosphate (FPP) to produce dehydrodolichyl diphosphate (Dedol-PP), a precusrosor of dolichol which is utilized as a sugar carrier in protein glycosylation in the endoplasmic reticulum (ER).
ditrans,polycis-polyprenyl diphosphate synthase SRT1 (SRT1, UniProt Q03175), EC 2.5.1.87. With NUS1, forms the dehydrodolichyl diphosphate syntase (DDS) complex, an essential component of the dolichol monophosphate (Dol-P) biosynthetic machinery. Adds multiple copies of isopentenyl pyrophosphate (IPP) to farnesyl pyrophosphate (FPP) to produce dehydrodolichyl diphosphate (Dedol-PP), a precusrosor of dolichol which is utilized as a sugar carrier in protein glycosylation in the endoplasmic reticulum (ER).

Reactions catalysed
Farnesyl pyrophosphate + 13 Isopentenyl pyrophosphate =>  di-trans, poly-cis-polyprenyl diphosphate (C80) + 13 Pyrophosphate

Enzyme or complex: dehydrodolichyl diphosphate synthase complex